1-(4-((4-phenyl-5-trifluoromethyl-2-thienyl)methoxy)benzyl)azetidine-3-carboxylic acid
Rattus norvegicus, Comparative Toxicogenomics Database, MeSH C514353

1-(4-((4-phenyl-5-trifluoromethyl-2-thienyl)methoxy)benzyl)azetidine-3-carboxylic acid results in increased metabolism of protein:
- Acsl1 (PMID 22765480)
